Organism: Bos taurus
Type: enzyme
General function: Signal transduction mechanisms
Specific function: Functions as a master transcriptional regulator of the adaptive response to hypoxia. Under hypoxic conditions, activates the transcription of over 40 genes, including erythropoietin, glucose transporters, glycolytic enzymes, vascular endothelial growth factor, HILPDA, and other genes whose protein products increase oxygen delivery or facilitate metabolic adaptation to hypoxia. Plays an essential role in embryonic vascularization, tumor angiogenesis and pathophysiology of ischemic disease. Heterodimerizes with ARNT; heterodimer binds to core DNA sequence 5'-TACGTG-3' within the hypoxia response element (HRE) of target gene promoters (By similarity). Activation requires recruitment of transcriptional coactivators such as CREBBP and EP300. Activity is enhanced by interaction with both, NCOA1 or NCOA2. Interaction with redox regulatory protein APEX seems to activate CTAD and potentiates activation by NCOA1 and CREBBP. Involved in the axonal distribution and transport of mitochondria in neurons during hypoxia (By similarity).

## Pathways
Ahr Signal Transduction Pathway (SMP0108202); Circadian Rhythms (SMP0119382); Succinate Signalling (SMP0120941)

## Associated metabolites
D-Glucose

Protein: Hypoxia-inducible factor 1 alpha (gene HIF1A, UniProt Q9XTA5, BMDBP02155)